Drimenol (cpd20990) in ModelSEED biochemistry

formula C15H26O, charge 0, mass 222.0; SMILES CC1=CC[C@H]2C(C)(C)CCC[C@]2(C)[C@H]1CO; InChIKey HMWSKUKBAWWOJL-KCQAQPDRSA-N

Synonyms: (-)-drim-7-en-11-ol; (-)-drimenol; (1S,2S,6S)-1,3,7,7-tetramethylbicyclo[4.4.0]dec-3-ene-2-methanol; (1S-(1alpha,4abeta,8aalpha))-1,4,4a,5,6,7,8,8a-octahydro-2,5,5,8a-tetramethyl-1-naphthalenemethanol; (5S,9S,10S)-(-)-drim-7-en-11-ol; (5S,9S,10S)-drim-7-en-11-ol; [(1S,4aS,8aS)-2,5,5,8a-tetramethyl-1,4,4a,5,6,7,8,8a-octahydronaphthalen-1-yl]methanol; drim-7-en-11-ol

KEGG C19743; MetaCyc CPD-12875; ChEBI 61148

Formed in:
- H2O + Farnesyldiphosphate => PPi + Drimenol (rxn16470, EC 3.1.7.7, 4.2.3.194)
- NADPH + H+ + 2-trans,6-trans-Farnesal => NADP + Drimenol (rxn35724, EC 1.1.1.71)
- NADH + H+ + 2-trans,6-trans-Farnesal => NAD + Drimenol (rxn35725, EC 1.1.1.71)
Consumed in:
- NADP + Drimenol <=> NADPH + 3 H+ + artemisinic aldehyde (rxn35922, EC 1.1.1.71)
- NAD + Drimenol <=> NADH + 3 H+ + artemisinic aldehyde (rxn35923, EC 1.1.1.71)
- NADP + Drimenol <=> NADPH + H+ + (11R)-dihydroartemisinic aldehyde (rxn35924, EC 1.1.1.71)
- NAD + Drimenol <=> NADH + H+ + (11R)-dihydroartemisinic aldehyde (rxn35925, EC 1.1.1.71)
- O2 + Drimenol + Reduced flavin <=> H2O + H+ + Flavin + drimendiol (rxn47051, EC 1.14.14.72)
- O2 + Drimenol + reduced [NADPH--hemoprotein reductase] <=> H2O + H+ + (5S,10S)-(9R)-7-drimene-11,12-diol + oxidized [NADPH--hemoprotein reductase] (rxn53911)